Reaction: Na(+) [side 1] + malonate [side 1] = Na(+) [side 2] + malonate [side 2]
Mass and charge balanced. Transport between compartments.
Compounds:
- Na(+) (MNXM27; chebi:29101), Na, charge 1, SMILES [Na+]
- malonate (MNXM730881; chebi:15792), C3H2O4, charge -2, SMILES O=C([O-])CC(=O)[O-]

The same reaction in each source database:
- Rhea: malonate(in) + Na(+)(in) = malonate(out) + Na(+)(out)
- ModelSEED: Malonate [outside] + Na+ [outside] = Malonate [inside] + Na+ [inside]
- VMH: Sodium [extracellular] + Malonate [extracellular] => Malonate [cytosol] + Sodium [cytosol]
- VMH: Sodium [periplasm] + Malonate [periplasm] => Malonate [cytosol] + Sodium [cytosol]

Names: transport of malonate [extraorganism-cytosol](secondary symport); MALNtir; transport of malonate (secondary symport)

Source identifiers: Rhea 33135, ModelSEED rxn12432, VMH MALNt, VMH MALNtpp
MetaNetX MNXR126589
